MNXR147789: deoxyribonucleotide 3'-phosphohydrolase

Reaction: a 2'-deoxyribonucleoside 3'-phosphate + H2O = a 2'-deoxyribonucleoside + phosphate
Not balanced or not checked.
Compounds:
- a 2'-deoxyribonucleoside 3'-phosphate (MNXM34215; chebi:131705), C5H8O6P*, charge -2, SMILES [*][C@H]1C[C@H](OP(=O)([O-])[O-])[C@@H](CO)O1
- H2O (WATER; mnx:WATER), H2O, charge 0, SMILES [H]O[H]
- a 2'-deoxyribonucleoside (MNXM734511; chebi:18274), C5H9O3*, charge 0, SMILES [*][C@H]1C[C@H](O)[C@@H](CO)O1
- phosphate (MNXM9; chebi:43474), HO4P, charge -2, SMILES [H]OP(=O)([O-])[O-]
EC numbers: 3.1.3.34 (deoxynucleotide 3'-phosphatase)

The same reaction in each source database:
- KEGG R02751 (deoxyribonucleotide 3'-phosphohydrolase): Deoxynucleoside 3'-phosphate + H2O <=> Deoxynucleoside + Orthophosphate
- MetaCyc DEOXYNUCLEOTIDE-3-PHOSPHATASE-RXN: a 2'-deoxyribonucleoside 3'-monophosphate + H2O => a 2'-deoxyribonucleoside + phosphate
- Rhea 10092: a 2'-deoxyribonucleoside 3'-phosphate + H2O = a 2'-deoxyribonucleoside + phosphate
